Ortholog: cobyrinic acid a,c-diamide synthase
KEGG ortholog K02224
Symbol: cobB-cbiA
EC: 6.3.5.9, 6.3.5.11

Reactions catalysed:
- Hydrogenobyrinate + 2 L-Glutamine + 2 ATP + 2 H2O <=> Hydrogenobyrinate a,c diamide + 2 Orthophosphate + 2 L-Glutamate + 2 ADP (R05224)
- Cobyrinate + 2 L-Glutamine + 2 ATP + 2 H2O <=> Cob(II)yrinate a,c diamide + 2 L-Glutamate + 2 ADP + 2 Orthophosphate (R05815)

Pathways:
- Porphyrin metabolism (map00860)
- Metabolic pathways (map01100)
- Biosynthesis of cofactors (map01240)

Modules:
- Cobalamin biosynthesis, anaerobic, uroporphyrinogen III => sirohydrochlorin => cobyrinate a,c-diamide (M00924)
- Cobalamin biosynthesis, aerobic, uroporphyrinogen III => precorrin 2 => cobyrinate a,c-diamide (M00925)

Functional classification:
- Enzymes > 6. Ligases > 6.3  Forming carbon-nitrogen bonds > 6.3.5  Carbon-nitrogen ligases with glutamine as amido-N-donor > 6.3.5.9  hydrogenobyrinic acid a,c-diamide synthase (glutamine-hydrolysing)
- Enzymes > 6. Ligases > 6.3  Forming carbon-nitrogen bonds > 6.3.5  Carbon-nitrogen ligases with glutamine as amido-N-donor > 6.3.5.11  cobyrinate a,c-diamide synthase

Genes in model organisms:
- Mycobacterium tuberculosis H37Rv: cobB
- Pseudomonas aeruginosa PAO1: cobB
- Synechocystis sp. PCC 6803: cbiA

Cross-references:
- COG: COG1797
- GO: 0042242

References:
- Roessner CA et al. Isolation and characterization of 14 additional genes specifying the anaerobic biosynthesis of cobalamin (vitamin B12) in Propionibacterium freudenreichii (P. shermanii). Microbiology 148:1845-53 (2002) doi:10.1099/00221287-148-6-1845
- Fresquet V et al. Mechanism of cobyrinic acid a,c-diamide synthetase from Salmonella typhimurium LT2. Biochemistry 43:10619-27 (2004) doi:10.1021/bi048972x
